Reaction: H+ + NADPH + O2 + Esfenvalerate <-> H2O + NADP+ + Hydroxyesfenvalerate (SABIO-RK)

Homo sapiens: unspecific monooxygenase (EC 1.14.14.1).
  O2 + NADPH + H+ + Esfenvalerate => NADP+ + Hydroxyesfenvalerate + H2O; rate law Michaelis-Menten; pH 7.4, 37 °C; concentration(NADPH) 0.00134 M, Km(Esfenvalerate) 1.91e-05 ± 1.16e-05 M, kcat/Km(Esfenvalerate) 5.167e+04 M^-1 s^-1, kcat/Km(Esfenvalerate) 2.667e+04 ± 5000 M^-1 s^-1, concentration(Esfenvalerate) 5e-07 to 2.5e-05 M, concentration(unknown compound) 1e-08 M, kcat 0.9867 ± 0.36 s^-1
  O2 + Esfenvalerate + NADPH + H+ => H2O + Hydroxyesfenvalerate + NADP+; rate law Michaelis-Menten; pH 7.4, 37 °C; concentration(Esfenvalerate) 5e-07 to 2.5e-05 M, kcat/Km(Esfenvalerate) 5.5e+04 M^-1 s^-1, kcat/Km(Esfenvalerate) 4.833e+04 ± 3333 M^-1 s^-1, Km(Esfenvalerate) 2.43e-05 ± 5.6e-06 M, kcat 1.33 ± 0.105 s^-1, concentration(unknown compound) 1e-08 M, concentration(NADPH) 0.00134 M
  O2 + NADPH + Esfenvalerate + H+ => Hydroxyesfenvalerate + H2O + NADP+; rate law Michaelis-Menten; pH 7.4, 37 °C; concentration(unknown compound) 1e-08 M, kcat/Km(Esfenvalerate) 7.333e+04 ± 1e+04 M^-1 s^-1, concentration(NADPH) 0.00134 M, kcat/Km(Esfenvalerate) 2.617e+05 M^-1 s^-1, concentration(Esfenvalerate) 5e-07 to 2.5e-05 M, Km(Esfenvalerate) 4.1e-06 ± 2.2e-06 M, kcat 1.073 ± 0.205 s^-1
Rattus norvegicus: unspecific monooxygenase (EC 1.14.14.1).
  O2 + NADPH + H+ + Esfenvalerate => Hydroxyesfenvalerate + NADP+ + H2O; rate law Michaelis-Menten; pH 7.4, 37 °C; concentration(Esfenvalerate) 5e-07 to 2.5e-05 M, kcat 2.637 ± 1.213 s^-1, kcat/Km(Esfenvalerate) 6.833e+04 M^-1 s^-1, concentration(NADPH) 0.00134 M, Km(Esfenvalerate) 3.82e-05 ± 2.62e-05 M, kcat/Km(Esfenvalerate) 5.333e+04 ± 5000 M^-1 s^-1, concentration(unknown compound) 1e-08 M
  NADPH + Esfenvalerate + H+ + O2 => NADP+ + Hydroxyesfenvalerate + H2O; rate law Michaelis-Menten; pH 7.4, 37 °C; concentration(NADPH) 0.00134 M, concentration(unknown compound) 1e-08 M, kcat/Km(Esfenvalerate) 7.333e+04 ± 6667 M^-1 s^-1, Km(Esfenvalerate) 3.35e-05 ± 2.18e-05 M, concentration(Esfenvalerate) 5e-07 to 2.5e-05 M, kcat/Km(Esfenvalerate) 1.083e+05 M^-1 s^-1, kcat 3.657 ± 1.547 s^-1
  NADPH + Esfenvalerate + O2 + H+ => H2O + NADP+ + Hydroxyesfenvalerate; rate law Michaelis-Menten; pH 7.4, 37 °C; kcat/Km(Esfenvalerate) 1.533e+05 M^-1 s^-1, Km(Esfenvalerate) 4.3e-06 ± 1.8e-06 M, concentration(NADPH) 0.00134 M, kcat 0.6583 ± 0.1017 s^-1, kcat/Km(Esfenvalerate) 4e+04 ± 8333 M^-1 s^-1, concentration(unknown compound) 1e-08 M, concentration(Esfenvalerate) 5e-07 to 2.5e-05 M